KRTAP9-2 (keratin associated protein 9-2)
Signalling relations curated in SPIKE. Organism: Homo sapiens.

Interacts with: CDC20 (Y2H) [PMID 17145710, 17353931]